RHEA:38351: aromatic 2-oxoacid reductase

Enzyme classification: EC 1.1.1.110, aromatic 2-oxoacid reductase
Equation: (R)-3-phenyllactate + NAD(+) = 3-phenylpyruvate + NADH + H(+)
Left side:
- (R)-3-phenyllactate: CHEBI:11009; formula C9H9O3, charge -1; SMILES O=C([O-])[C@H](O)Cc1ccccc1
- NAD(+) [NAD(1−)]: CHEBI:57540; formula C21H26N7O14P2, charge -1; SMILES NC(=O)c1ccc[n+]([C@@H]2O[C@H](COP(=O)([O-])OP(=O)([O-])OC[C@H]3O[C@@H](n4cnc5c(N)ncnc54)[C@H](O)[C@@H]3O)[C@@H](O)[C@H]2O)c1
Right side:
- 3-phenylpyruvate [keto-phenylpyruvate]: CHEBI:18005; formula C9H7O3, charge -1; SMILES O=C([O-])C(=O)Cc1ccccc1
- NADH [NADH(2−)]: CHEBI:57945; formula C21H27N7O14P2, charge -2; SMILES NC(=O)C1=CN([C@@H]2O[C@H](COP(=O)([O-])OP(=O)([O-])OC[C@H]3O[C@@H](n4cnc5c(N)ncnc54)[C@H](O)[C@@H]3O)[C@@H](O)[C@H]2O)C=CC1
- H(+) [hydron]: CHEBI:15378; formula H, charge 1; SMILES [H+]
Reaction SMILES (left to right): O=C([O-])[C@H](O)CC1=CC=CC=C1.NC(=O)C1=CC=C[N+]([C@@H]2O[C@H](COP(=O)([O-])OP(=O)([O-])OC[C@H]3O[C@@H](N4C=NC5=C4N=CN=C5N)[C@H](O)[C@@H]3O)[C@@H](O)[C@H]2O)=C1>>O=C([O-])C(=O)CC1=CC=CC=C1.NC(=O)C1=CN([C@@H]2O[C@H](COP(=O)([O-])OP(=O)([O-])OC[C@H]3O[C@@H](N4C=NC5=C4N=CN=C5N)[C@H](O)[C@@H]3O)[C@@H](O)[C@H]2O)C=CC1.[H+]
Status: approved, chemically balanced.
Gene Ontology function: GO:0097256 phenyllactate dehydrogenase (NAD+) activity
Cross-references: MetaCyc RXN-10816
Specific form of: a (2R)-2-hydroxycarboxylate + NAD(+) = a 2-oxocarboxylate + NADH + H(+) (RHEA:35643); 3-phenyllactate + NAD(+) = 3-phenylpyruvate + NADH + H(+) (RHEA:52688)

Enzymes curated in Swiss-Prot (5 proteins, 5 organisms):
- Atropa belladonna (Belladonna) (Deadly nightshade): PPAR, Phenylpyruvate reductase (A0A3S8UWA2; physiological direction right-to-left; experimental; PMID:30511859)
- Clostridium sporogenes (strain ATCC 15579): fldH, Aromatic 2-oxoacid reductase (J7SHB8; physiological direction right-to-left; experimental; PMID:29168502, PMID:4384683)
- Clostridium sporogenes (strain ATCC 7955 / DSM 767 / NBRC 16411 / NCIMB 8053 / NCTC 8594 / PA 3679): fldH, Aromatic 2-oxoacid reductase (G9EZR6; physiological direction right-to-left; experimental; PMID:10849007)
- Enterococcus faecium (strain ATCC BAA-472 / TX0016 / DO): HMPREF0351_10295, D-mandelate dehydrogenase (Q3Y316; physiological direction right-to-left; experimental; PMID:28327357)
- Lacticaseibacillus paracasei (Lactobacillus paracasei): D-2-hydroxyacid dehydrogenase (NAD+) (P17584; experimental)

Literature: PMID:10849007, PMID:11967068
